Pathway figure: Therapeutic Effects of Berberine on Liver Fibrosis are associated With Lipid Metabolism and Intestinal Flora
Paper: Therapeutic Effects of Berberine on Liver Fibrosis are associated With Lipid Metabolism and Intestinal Flora. Xianzhi Liu, et al. Front Pharmacol. 2022;13:814871. PMC8924518, F3
Text mining of the figure suggests these Homo sapiens genes: PEX11A, FGF21, PPARA, CPT1A, LOX
Text mining of the figure suggests these Mus musculus genes: Pex11a, Fgf21, Ppara, Cpt1a, Lox

Caption: Contributions of intestinal flora to the biological function of berberine (BBR). Intestinal flora and bile acid improve the efficiency of absorption of BBR. BBR and its metabolites enhance the endocrine function of intestinal flora to further regulate the liver microenvironment and alleviate fibrosis. ①Butyrate enhanced fatty acid oxidation by activating PGC1α, Pex11a, PPARα and PPARα-mediated FGF21. (; ). ②AMPK-dependent phosphorylation of SREBP () and enhancive expression of ATGL and phosphorylation of HSL () also offer promising pathway for butyrate to alleviate hepatic steatosis and lipid deposition through lipogenesis breakdown and lipolysis promotion.③ Butyrate treatment obviously inhibited arachidonic acid metabolism by altering the expression of metabolic enzymes (COX, LOX) together with synthesis of arachidonic acid metabolites (PGE2). (; ). ④Butyrate mediated inflammation remission and further liver fibrosis alleviation via promoting anti-inflammatory cytokines IL-4, IL-10 and inhibiting inflammatory genes TGF -β1, IL-1α, IL-17α, TNF-α, F4/80. ().
